MNXR152619: (3R)-3-Hydroxybutanoyl-[acyl-carrier-protein] hydro-lyase

Reaction: (R)-3-Hydroxydecanoyl-[acyl-carrier protein] = trans-Dec-2-enoyl-[acp] + H2O
Not balanced or not checked.
Compounds:
- (R)-3-Hydroxydecanoyl-[acyl-carrier protein] (MNXM728731; seedM:cpd11482)
- trans-Dec-2-enoyl-[acp] (MNXM733433; chebi:10724), C10H17OS*, charge 0, SMILES [*]SC(=O)/C=C/CCCCCCC
- H2O (WATER; mnx:WATER), H2O, charge 0, SMILES [H]O[H]
EC numbers: 2.3.1.85 (fatty-acid synthase system); 2.3.1.86 (fatty-acyl-CoA synthase system); 4.2.1.58 (Transferred entry: 4.2.1.59); 4.2.1.60 (Transferred entry: 4.2.1.59); 4.2.1.61 (Transferred entry: 4.2.1.59)

The same reaction in each source database:
- ModelSEED rxn05333 ((3R)-3-Hydroxybutanoyl-[acyl-carrier-protein] hydro-lyase; 3-hydroxyacyl-[acyl-carrier-protein] dehydratase (n-C10:0); 3hydroxyacyl-acp dehydratase (c10:0); R04535; fatty-acid synthase): (R)-3-Hydroxydecanoyl-[acyl-carrier protein] = H2O + H+ + (2E)-Decenoyl-[acp]
- ModelSEED rxn31324 (fatty-acid synthase; (3R)-3-Hydroxybutanoyl-[acyl-carrier-protein] hydro-lyase; 3-hydroxyacyl-[acyl-carrier-protein] dehydratase (n-C10:0); 3hydroxyacyl-acp dehydratase (c10:0); R_R04535_p): (R)-3-Hydroxydecanoyl-[acyl-carrier protein] = H2O + H+ + (2E)-Decenoyl-[acp]
